MNXR130996: 6-phosphofructokinase

Reaction: beta-D-fructose 1,6-bisphosphate + 1-Carboxymethyl-ADP = 1-Carboxymethyl-ATP + keto-D-fructose 6-phosphate
Not balanced or not checked.
EC numbers: 2.7.1.11 (6-phosphofructokinase)

The same reaction in each source database:
- SABIO-RK 12003: D-Fructose 6-phosphate + 1-Carboxymethyl-ATP = D-Fructose 1,6-bisphosphate + 1-Carboxymethyl-ADP
